Organism: Arabidopsis thaliana
Source: PlantGSEA

Genes (247):
AACT1 AAP1 ABCI21 ACHT4 ACO2 ADF5 AHP1 AIG2 ALDH3F1 ANK ANNAT4 AOAT2 APL3 APRL6 ARA4 AT1G04040 AT1G04570 AT1G05170 AT1G07440 AT1G09500 AT1G11330 AT1G14580 AT1G14960 AT1G16850 AT1G23110
AT1G29720 AT1G33230 AT1G33590 AT1G33600 AT1G35350 AT1G51090 AT1G52000 AT1G55450 AT1G58280 AT1G65820 AT1G66820 AT1G68500 AT1G68600 AT1G70810 AT1G72910 AT1G73325 AT1G76520 AT1G76570 AT2G03980 AT2G16005 AT2G17500 AT2G23910 AT2G24560 AT2G25100 AT2G30600
AT2G32580 AT2G35490 AT2G37540 AT2G43530 AT2G43590 AT2G43620 AT2G45180 AT2G45820 AT2G48020 AT3G02630 AT3G03770 AT3G04210 AT3G10260 AT3G11810 AT3G13350 AT3G14220 AT3G15356 AT3G16230 AT3G22600 AT3G23550 AT3G28480 AT3G28940 AT3G42140 AT3G44450 AT3G45770
AT3G47380 AT3G52470 AT3G54580 AT4G11290 AT4G12490 AT4G14090 AT4G16380 AT4G19390 AT4G19410 AT4G20970 AT4G24350 AT4G27300 AT4G28440 AT4G30650 AT4G31420 AT4G36500 AT4G36640 AT4G36850 AT5G03350 AT5G10410 AT5G17460 AT5G17820 AT5G18380 AT5G19240 AT5G19250
AT5G19875 AT5G20190 AT5G22580 AT5G27930 AT5G28150 AT5G35735 AT5G37990 AT5G39570 AT5G40450 AT5G44020 AT5G51010 AT5G53420 AT5G55450 AT5G58390 AT5G59480 AT5G59670 AT5G61605 AT5G62210 AT5G62350 ATMDAR2 AVA-P1 BAM6 BGLU21 BIL4 BT1
BT4 BTI1 C4H CAM5 CEP2 CLH1 CML42 COR15A CRCK2 CRK4 CYP705A5 CYP708A2 CYP71B7 CYSC1 DCF DEAR3 DFR DRT100 ENH1 EP1 ERD10 EXLA2 FAMT FLA9 FLDH
FNR2 GAD2 GDPD5 GER2 GGP1 GLE1 GSTF12 GSTF9 GSTU26 GUS3 HHP4 HVA22A HVA22D ICS2 IMD2 IMS2 JAL23 JAZ6 KIN1 LCR67 LCR69 LDOX LEA3 LHCB4.3 LTI30
LURP1 LZF1 MEE3 MES18 MGD1 MGD2 MGDC MLP328 MLP329 MPK3 MVP1 MYB32 NADP-ME2 NIP1;2 NIT4 NRT1.7 NYC1 OASA1 OEP6 OPCL1 OPR3 P5CS1 P5CS2 PAP12 PAP8
PCC1 PDF1.2 PDF1.2b PDF1.2c PDF1.3 PDIL2-2 PECT1 PES2 PFA-DSP2 PIP1A PLA2A PLP1 PME5 PMEPCRA PPa2 PPT2 PR5 PRXCA PS2 PSBR RD20 RHS13 RLP26 RLP32 RLP33
RUS3 SAPX SCPL11 SDH5 SHA1 SIP2 SPX1 SQP1 ST4B SWEET10 SWEET13 SWEET17 TBL45 THAS1 TMT2 TSB1 UGT72E2 UMAMIT30 VAG2 VSP2 XTH14 XYL4

Gene list: NELSON_35S-ATNF-YB1_DN
Down-regulated genes -35S::atNF-YB1 (TableS3 PubmedID:17923671)
Collection: Literature
